Jasmonoyl-L-amino acid
KEGG compound C21509

[Properties]
* Formula: C14H20NO4R

[Reactions]
* Jasmonoyl-L-amino acid + H2O <=> (-)-Jasmonic acid + L-Amino acid (R11622, EC 3.5.1.127)
* Jasmonoyl-L-amino acid + [Reduced NADPH---hemoprotein reductase] + Oxygen <=> 12-Hydroxyjasmonoyl-L-amino acid + [Oxidized NADPH---hemoprotein reductase] + H2O (R11806, EC 1.14.14.48)
* ATP + (-)-Jasmonic acid + L-Amino acid <=> AMP + Diphosphate + Jasmonoyl-L-amino acid (R11950, EC 6.3.2.52)

[Classification]
* Lipids > FA  Fatty acyls > FA02 Octadecanoids > FA0202 Jasmonic acids

[Comment]
* Generic compound in reaction hierarchy

[Cross-references]
* PubChem: 336445147
